HUL5 (SGD:S000003109)
GO-CAM causal activity model. Organism: Saccharomyces cerevisiae S288C.

Annotated activities:
- HUL5 acts in ERAD pathway [PMID 17190603]
- HUL5 acts in proteasome localization [PMID 39904745]
- HUL5 acts in free ubiquitin chain polymerization (part of cellular response to stress) [PMID 22497224]
- HUL5 acts in protein polyubiquitination [PMID 17190603]
- HUL5 acts in ubiquitin-dependent protein catabolic process (part of cellular response to heat; occurs in cytosol) [PMID 25344756]
- HUL5 has ubiquitin-ubiquitin ligase activity [PMID 17190603]
Other statements:
- HUL5 (located in cytoplasm) [PMID 14562095]
- HUL5 (located in nucleus) [PMID 14562095]
- HUL5 (part of proteasome complex) [PMID 12408819]